Organism: Homo sapiens
Source: DIANA-TarBase

Experimentally supported targets (2):
RPS27L, ADAMTS8

microRNA: hsa-miR-3180-3p
